Flavonoid biosynthesis pathway
Multi-omics analysis of the mechanisms of abundant theacrine and EGCG3"Me in tea (Camellia sinensis). Yanyu Zhu, et al. BMC Plant Biol. 2025;25(NA). PMC12087082, F5

Flavonoid biosynthesis pathway. Abbreviations of enzymes are as follows: PAL, phenylalanine ammonia-lyase; C4H, cinnamic acid 4-hydroxylase; 4CL, 4-coumarate-CoA ligase; CHS, chalcone synthase; CHI, chalcone isomerase; F3H, flavanone 3-hydroxylase; F3’5’H, flavonoid 3’,5’-hydroxylase; F3’H, flavonoid 3’-hydroxylase; FLS, flavonol synthase; DFR, dihydroflavanol 4-reductase; ANS, anthocyanidin synthase; ANR, anthocyanidin reductase; LAR, leucocyanidin reductase; FGS, flavan-3-ol gallate synthase; CCoAOMT, caffeoyl-CoA 3-O-methyltransferase. FDDB: ‘Fudingdabaicha’, TGY: ‘Tieguanyin’, AXKC: ‘Anxi kucha’

Automatic matches of the figure's words to Homo sapiens gene names (unchecked): HPV18I2, PAM, LRIT1, SHCBP1, BIRC6-AS1, TGM6, LYST, VPS13B, LARP1, PTPRF
